Organisms with evidence: Ambrosiozyma llanquihuensis, Barnettozyma californica, Candida berthetii, Candida boidinii, Candida cariosilignicola, Candida dendrica, Candida diversa, Candida ethanolica, Candida freyschussii, Candida inconspicua, Candida maris, Candida maritima, Candida methanolovescens, Candida methanosorbosa, Candida montana, Candida nanaspora, Candida nemodendra, Candida nitratophila, Candida norvegica, Candida odintsovae, Candida ovalis, Candida pignaliae, Candida pini, Candida pseudolambica, Candida quercuum, Candida rugopelliculosa, Candida silvae, Candida silvicultrix, Candida solani, Candida sonorensis, Candida sorboxylosa, Candida stellimalicola, Candida succiphila, Candida vartiovaarae, Candida vini, Cyberlindnera jadinii, Cyberlindnera saturnus, Nakazawaea peltata, Nakazawaea wickerhamii, Ogataea methanolica, Ogataea salicorniae, Phaffomyces opuntiae, Pichia norvegensis, Starmera amethionina, Starmera caribaea, Wickerhamomyces anomalus, Wickerhamomyces mucosus, Williopsis pratensis
Source: MetaCyc
The source copy stores no step order; order and directions below are inferred from shared metabolites.

Reaction steps:
1. all-trans-heptaprenyl diphosphate + 4-hydroxybenzoate => 3-heptaprenyl-4-hydroxybenzoate + diphosphate (EC 2.5.1.39)
   no enzyme is linked to this step in the database
2. 3-heptaprenyl-4-hydroxybenzoate + oxygen + NADPH + H+ => 3,4-dihydroxy-5-all-trans-heptaprenylbenzoate + H2O + NADP+ (EC 1.14.13.M81)
   no enzyme is linked to this step in the database
3. S-adenosyl-L-methionine + 3,4-dihydroxy-5-all-trans-heptaprenylbenzoate => H+ + 3-methoxy-4-hydroxy-5-all-trans-heptaprenylbenzoate + S-adenosyl-L-homocysteine (EC 2.1.1.114)
   enzyme: heptaprenyldihydroxybenzoate methyltransferase, gene not recorded
4. H+ + 3-methoxy-4-hydroxy-5-all-trans-heptaprenylbenzoate => 2-methoxy-6-(all-trans-heptaprenyl)phenol + CO2 (EC 4.1.1.-)
   no enzyme is linked to this step in the database
5. 2-methoxy-6-(all-trans-heptaprenyl)phenol + oxygen + NADPH + H+ => 2-methoxy-6-all trans-heptaprenyl-1,4-benzoquinol + H2O + NADP+ (EC 1.14.13.M56)
   no enzyme is linked to this step in the database
6. S-adenosyl-L-methionine + 2-methoxy-6-all trans-heptaprenyl-1,4-benzoquinol => H+ + 6-methoxy-3-methyl-2-all-trans-heptaprenyl-1,4-benzoquinol + S-adenosyl-L-homocysteine (EC 2.1.1.201)
   enzyme: 2-heptaprenyl-6-methoxy-1,4-benzoquinone methyltransferase, gene not recorded
7. 6-methoxy-3-methyl-2-all-trans-heptaprenyl-1,4-benzoquinol + oxygen + a reduced unknown electron carrier => 3-demethylubiquinol-7 + H2O + an oxidized unknown electron carrier (EC 1.14.99.60)
   no enzyme is linked to this step in the database
8. S-adenosyl-L-methionine + 3-demethylubiquinol-7 => H+ + ubiquinol-7 + S-adenosyl-L-homocysteine (EC 2.1.1.64)
   enzyme: 3-demethylubiquinone-7 3-O-methyltransferase, gene not recorded

Pathway name: ubiquinol-7 biosynthesis (late decarboxylation)

Identifier: PWY-5873
Synonyms: ubiquinone-7 biosynthesis (eukaryotic); ubiquinol-7 biosynthesis (eukaryotic)
Pathway class: Ubiquinol Biosynthesis
Expected taxonomic range: Fungi
References: PMID 13673033, 12469316

Summary:
General Background

Ubiquinone (also known as coenzyme Q) is an isoprenoid quinone that functions as an electron carrier in membranes. In eukaryotes ubiquinone is found mostly within the inner mitochondrial membrane, where it functions in respiratory electron transport, transferring two electrons from either complex I (NADH dehydrogenase) or complex II (succinate-ubiquinone reductase) to complex III (bc1 complex). The quinone nucleus of ubiquinone is derived directly from 4-hydroxybenzoate, while the isoprenoid subunits of the polyisoprenoid tail are synthesized via the methylerythritol phosphate pathway I, which feeds isoprene units into the Polyprenyl Biosynthesis pathways.

The number of isoprenoid subunits in the ubiquinone side chain vary in different species. For example, Saccharomyces cerevisiae has 6 such subunits, Escherichia coli K-12 has 8, rat and mouse have 9, and Homo sapiens has 10. The ubiquinones are often named according to the number of carbons in the side chain (e.g. ubi-30) or the number of isoprenoid subunits (e.g. Q-10).

Following addition of the polyprenyl tail, the product (4-hydroxy-3-polyprenylbenzoate), is processed in three steps, namely decarboxylation, oxidation, and methylation. The prokaryotic and eukaryotic pathways differ in the order of these steps: in eukaryotes the compound is oxidized and methylated prior to decarboxylation; in prokaryotes the compound is first decarboxylated, followed by oxidation and methylation [Shepherd96].

The ubiquinone biosynthesis pathway has been elucidated primarily by the use of mutant strains that accumulate pathway intermediates; some of the enzymes in this pathway have not been biochemically characterized.

About This Pathway

ubiquinone-7 (Q-7) is common in yeast. Many strains of Candida, Pichia and Williopsis form Q-7 [PMID 13673033]. As a matter of fact, ubiquinone tail length has been used for the phylogenetic classification of these organisms [PMID 12469316]. Q-7 is much less abundant among bacteria (see ubiquinol-7 biosynthesis (prokaryotic)).
